# tracheal colonization factor
KEGG ortholog K12682
Symbol: tcfA

Functional classification:
* KEGG Orthology (KO) > Brite Hierarchies > Protein families: signaling and cellular processes > Transporters
* KEGG Orthology (KO) > Brite Hierarchies > Protein families: signaling and cellular processes > Secretion system
* Transporters > Other transporters > Pores ion channels
* Secretion system > Type V secretion system > Autotransporter-1 (AT-1) family

Cross-references:
* TC: 1.B.12.2.2

References:
* Finn TM and Stevens LA. Tracheal colonization factor: a Bordetella pertussis secreted virulence determinant. Mol Microbiol 16:625-34 (1995) PMID:7476158
